UGT1A8
Organism: Homo sapiens
Identifier: Q9HAW9
Protein name: UDP-glucuronosyltransferase 1A8

Regulation collected from pathway and interaction resources:
1. CDX2 (Homeobox protein CDX-2) induces transcription of UGT1A8 [DoRothEA-A, ExTRI, HTRI, HTRIdb, NTNU.Curated, SIGNOR, TRRUST, DoRothEA confidence A; PMID 15044625, 15364550]
2. HNF1A (Hepatocyte nuclear factor 1-alpha) induces transcription of UGT1A8 [DoRothEA-A, ExTRI, HTRI, HTRIdb, NTNU.Curated, SIGNOR, TRRUST, DoRothEA confidence A; PMID 15044625, 15364550]
3. Small molecules without a cited paper, each acts on UGT1A8: 60838, 6450551 [CancerDrugsDB]

Intercellular roles and location: intracellular, transmembrane